Extra-nuclear estrogen signaling

Organism: Homo sapiens
Source: Reactome R-HSA-9009391

Parent pathway: ESR-mediated signaling
Sub-pathways:
- Estrogen-stimulated signaling through PRKCZ
- Estrogen-dependent nuclear events downstream of ESR-membrane signaling

In addition to its well-characterized role in estrogen-dependent transcription, estrogen (beta-estradiol, also known as E2) also plays a rapid, non-genomic role through interaction with receptors localized at the plasma membrane by virtue of dynamic palmitoylation. Estrogen receptor palmitoylation is a prerequisite for the E2-dependent activation of extra-nuclear signaling both in vitro and in animal models (Acconcia et al, 2004; Acconcia et al, 2005; Marino et al, 2006; Marino and Ascenzi, 2006). Non-genomic signaling through the estrogen receptor ESR1 also depends on receptor arginine methylation by PMRT1 (Pedram et al, 2007; Pedram et al, 2012; Le Romancer et al, 2008; reviewed in Arnal, 2017; Le Romancer et al, 2011 ).
E2-evoked extra-nuclear signaling is independent of the transcriptional activity of estrogen receptors and occurs within seconds to minutes following E2 administration to target cells. Extra-nuclear signaling consists of the activation of a plethora of signaling pathways including the RAF/MAP kinase cascade and the PI3K/AKT signaling cascade and governs processes such as apoptosis, cellular proliferation and metastasis (reviewed in Hammes et al, 2007; Handa et al, 2012; Lange et al, 2007; Losel et al, 2003; Arnal et al, 2017; Le Romancer et al, 2011). ESR-mediated signaling also cross-talks with receptor tyrosine kinase, NF- kappa beta and GPCR signaling pathways by modulating the post-translational modification of enzymes and other proteins and regulating second messengers (reviewed in Arnal et al, 2017; Schwartz et al, 2016; Boonyaratanakornkit, 2011; Biswas et al, 2005). In the nervous system, E2 affects neural functions such as cognition, behaviour, stress responses and reproduction in part by inducing such rapid extra-nuclear responses (Farach-Carson and Davis, 2003; Losel et al, 2003), while in endothelial cells, non-genomic ESR-dependent signaling also regulates vasodilation through the eNOS pathway (reviewed in Levin, 2011).
Extra-nuclear signaling additionally cross-talks with nuclear estrogen receptor signaling and is required to control ER protein stability (La Rosa et al, 2012)
Recent data have demonstrated that the membrane ESR1 can interact with various endocytic proteins to traffic and signal within the cytoplasm. This receptor intracellular trafficking appears to be dependent on the phyical interaction of ESR1 with specific trans-membrane receptors such as IGR-1R and beta 1-integrin (Sampayo et al, 2018)
Evidence (PubMed): 22028449, 14534365, 29980625, 21680538, 15956359, 16274718, 17424910, 22031296, 18657504, 17535799, 17916740, 15033483, 12511868, 27288742, 15496458, 21354435, 21851428, 22446104, 17037979, 28539435

Steps, following the curated links (steps without a link are placed after those that make their inputs):

(1) HSBP1 oligomer binds ESRs
HSBP1 (also known as HSP27) binds to exposed cysteine residues of ESR1 to promote its palmitoylation (Acconcia et al, 2005; Razandi et al, 2010). HSBP1 binds to monomeric estrogen receptor and is predicted to promote a conformational change that allows the palmitoylacyltransferases ZDHHC7 and ZDHHC21 access to the target cysteine residue (Razandi et al, 2010; Pedram et al, 2012). Palmitoylation is required for association of the estrogen receptor with caveolin, which in turn promotes membrane localization and activity (Acconcia et al, 2004; Acconcia et al, 2005; Pedram et al, 2007; Pedram et al, 2012; reviewed in Schwartz et al, 2016).
Inputs: ESRs + HSBP1 oligomer
Outputs: ESRs:HSBP1 oligomer
Takes place in: cytosol
Where:
  ESRs = any of ESR1, ESR2, ER36 (ESR1)
  ESRs:HSBP1 oligomer = complex of ESRs, HSBP1 oligomer
Evidence (PubMed): 27288742, 15496458, 22031296, 17535799, 15033483, 20439495
Next: step 2

(2) ZDHHC7, ZDHHC21 palmitoylate ESR1
In addition to nuclear signaling, estrogen receptors also promote a rapid, transcription- and translation-independent signaling response from the plasma membrane (reviewed in Levin, 2005; Schwartz et al, 2016). In contrast to their classical nuclear counterparts, estrogen receptors that signal from the plasma membrane are lipid-modified by palmitoylation. The amino-acid sequence encompassing an exposed cysteine residue (Cys447 for ESR1 and Cys399 for ESR2) is conserved between other steroid hormone receptors (Marino and Ascenzi, 2006). Mutation of the target cysteine in this motif abrogates membrane localization and the rapid response to estrogen (Acconcia et al, 2004; Acconcia et al, 2005; Pedram et al, 2007; Pedram et al, 2011). Golgi-localized palmitoyltransferases ZDHHC7 and ZDHHC21 catalyze the transfer of palmitoyl to the cysteine residue in the estrogen receptor (Pedram et al, 2012).
Inputs: ESRs:HSBP1 oligomer + PALM-CoA
Outputs: CoA-SH + HSBP1 oligomer + PalmS-ESRs
Takes place in: cytosol
Catalyst: ZDHHC7, ZDHHC21 [Golgi membrane], protein-cysteine S-palmitoyltransferase activity (EC 2.3.1.225)
Where:
  PALM-CoA = palmitoyl-CoA(4-)
  CoA-SH = coenzyme A(4-)
  PalmS-ESRs = any of PalmS-ESR1, PalmS-ESR2, PalmS-ER alpha46 (ESR1), PalmS-ER alpha36 (ESR1)
  PalmS-ESR1: with S-palmitoyl-L-cysteine at 447
  PalmS-ESR2: with S-palmitoyl-L-cysteine at 399
  PalmS-ER alpha46 (ESR1): with S-palmitoyl-L-cysteine at 274
  PalmS-ER alpha36 (ESR1): with S-palmitoyl-L-cysteine at 274
  ZDHHC7, ZDHHC21 = any of ZDHHC7, ZDHHC21
Evidence (PubMed): 27288742, 25587652, 15496458, 17424910, 22031296, 17535799, 15033483
Next: step 3

(3) PalmS-ESRs bind CAVs
Palmitoylated estrogen receptors bind caveolin proteins (CAVs) prior to translocation to the plasma membrane (Razandi et al, 2002; Acconcia et al, 2004; Acconcia et al, 2005; Pedram et al, 2007; Pedram et al, 2012). Membrane localization depends on the scaffolding domain (aa 80- 100) of caveolin, although this region is dispensable for estrogen receptor binding (Razandi et al, 2002; Pedram et al, 2007). Interaction between caveolin and the estrogen receptor is diminished upon stimulation of cells with E2 (beta-estradiol) in some cell types, which may restrict the duration of the immediate signaling (Acconcia et al, 2004; Acconcia et al, 2005).
Inputs: CAVs [Golgi membrane] + PalmS-ESRs [cytosol]
Outputs: PalmS-ESRs:CAVs [Golgi membrane]
Where:
  CAVs = any of CAV1, CAV2
  PalmS-ESRs:CAVs = complex of CAVs, PalmS-ESRs
Evidence (PubMed): 15496458, 22031296, 17535799, 15033483, 11773442
Next: step 4

(4) PalmS-ESRs:CAVs translocate to plasma membrane
Palmitoylation of estrogen receptors promotes their interaction with caveolin (CAV), which is required for their translocation to the plasma membrane where they function in rapid, transcription-independent signaling (Chambliss et al, 2002; Razandi et al, 2003; Acconcia et al, 2004; Pedram et al, 2007; Razandi et al, 2010; Pedram et al, 2012; reviewed in Schwartz et al, 2016). Approximately 5-15% of total cellular estrogen receptor is at the plasma membrane where it is enriched in caveolae (Pedram et al, 2006; Marino et al, 2006).
Inputs: PalmS-ESRs:CAVs [Golgi membrane]
Outputs: CAVs [plasma membrane] + PalmS-ESRs [plasma membrane]
Evidence (PubMed): 27288742, 11981029, 16645038, 12588983, 16274718, 22031296, 17535799, 15033483, 20439495
Next: step 5

(5) PRMT1 methylates ESRs
ESR1 is methylated by PRMT1 at arginine 260 in response to E2 stimulation. Methylation is required for rapid non-genomic signaling by E2 and promotes the interaction of ESR1 with the p85 regulatory subunit of PI3K, SRC and PTK2 (FAK) (Simoncini et al, 2000; Le Romancer, 2008; reviewed in Arnal, 2017). Although this reaction is shown preceding palmitoylation of ESR1, the sequence of these two events is not established.
Inputs: AdoMet [cytoplasm] + PalmS-ESRs [plasma membrane]
Outputs: Me-PalmS-ESRs [plasma membrane] + SAH [cytosol]
Catalyst: PRMT1 [cytosol], protein methyltransferase activity (EC 2.1.1)
Activators (+): ESTG [extracellular region]
Where:
  AdoMet = S-adenosyl-L-methionine zwitterion
  Me-PalmS-ESRs = any of Me260-PalmS-ESR1, Me87-PalmS-ER alpha36 (ESR1), Me87-PalmS-ER alpha46 (ESR1), Me-PalmS-ESR2
  Me260-PalmS-ESR1: with S-palmitoyl-L-cysteine at 447, omega-N-methyl-L-arginine at 260
  Me87-PalmS-ER alpha36 (ESR1): with S-palmitoyl-L-cysteine at 274, omega-N-methyl-L-arginine at 87
  Me87-PalmS-ER alpha46 (ESR1): with S-palmitoyl-L-cysteine at 274, omega-N-methyl-L-arginine at 87
  Me-PalmS-ESR2: with S-palmitoyl-L-cysteine at 399, omega-N-methyl-L-arginine
  SAH = S-adenosyl-L-homocysteine zwitterion
  ESTG = estrogen
Evidence (PubMed): 28539435, 11029009, 18657504
Next: step 6

(6) Estrogen stimulates dimerization of plasma membrane estrogen receptors
Plasma membrane-localized estrogen receptors signal as dimers, and dimerization is promoted by stimulation with estrogen (Razandi et al, 2004). Because palmitoylation of cytoplasmic estrogen receptors occurs on the monomeric form, estrogen (ESTG) stimulation restricts both the amount of palmitoylated receptor and its localization at the plasma membrane (Acconcia et al, 2005; Razandi et al, 2010; Pedram et al, 2012). This may serve to limit the extent of the rapid response to estrogen stimulation.
Inputs: 2 Me-PalmS-ESRs [plasma membrane] + 2 ESTG [extracellular region]
Outputs: ESTG:Me-PalmS-ESR dimers [plasma membrane]
Where:
  ESTG:Me-PalmS-ESR dimers = complex of 2 Me-PalmS-ESRs, 2 ESTG
Evidence (PubMed): 15496458, 15231873, 22031296, 20439495
Next: step 7

(7) ESR binds STRN
The estrogen receptor binds to the scaffolding protein striatin (STRN) in response to estrogen stimulation in endothelial cells. STRN binding promotes the membrane localization of the receptor and is required for the interaction between ESR1 and G alpha (i), as well as for downstream signaling through AKT, MAPK and eNOS (Lu et al, 2004).
Inputs: 2 STRN [cytosol] + ESTG:Me-PalmS-ESR dimers [plasma membrane]
Outputs: PalmS-ESRs:STRN:ESTG [plasma membrane]
Where:
  PalmS-ESRs:STRN:ESTG = complex of 2 STRN, ESTG:Me-PalmS-ESR dimers
Evidence (PubMed): 15569929
Next: step 8

(8) ESTG binding induces ESR depalmitoylation
Palmitoylation of the estrogen receptor is dynamic. Binding of 17 beta-estradiol induces depalmitoylation by an unidentified protein palmitoyl hydrolase, releasing cytosolic ESRs that are free to interact with signaling proteins to initiate rapid non-genomic signaling (Marino et al, 2008; La Rosa et al, 2012; reviewed in Levin, 2005; Arnal et al, 2017). Dynamic palmitoylation cycles also impact the phosphorylation and degradation of ESR1. Mutation of C447 increases the susceptibility of ESR1 to degradation (La Rosa et al, 2012). Mutation of the palmitoyl acceptor cysteine 447 to alanine also abrogates phosphorylation of serine 118, a major N-terminal domain phosphorylation site that contributes to transcriptional activity. As phosphorylation of S118 itself likely occurs as a result of MAPK activation downstream of estrogen-stimulated membrane ESR1, the rapid non-genomic response to estrogen stimulation is interconnected with the classical transcriptional response.
Inputs: H2O [cytosol] + PalmS-ESRs:STRN:ESTG [plasma membrane]
Outputs: PALM(-) [cytosol] + ESRs:STRN:ESTG [cytosol]
Catalyst: unknown palmitoyl-(protein) hydrolase [cytosol], palmitoyl hydrolase activity
Where:
  PALM(-) = hexadecanoate
  ESRs:STRN:ESTG = complex of 2 ESRs, 2 ESTG, 2 STRN
Evidence (PubMed): 22446104, 28539435, 18206197, 15705661
Next: step 9, step 11

(9) Heterotrimeric G protein (i) binds membrane-associated ESRs:ESTG
Plasma-membrane localized estrogen receptors interact with and signal through heterotrimeric G-proteins (Wyckoff et al, 2001). The estrogen receptor makes direct interactions with both the G alpha i and the G beta gamma proteins and these interactions are required for downstream signaling to SRC, which is required for signaling through MAPK and PI3K/AKT, as well as for activation of eNOS activity in endothelial cells (Castoria et al, 2001; Wyckoff et al, 2001). Estrogen-stimulation promotes dimerization of the estrogen receptor and dissociation of the heteromeric G-protein (reviewed in Levin, 2015; Schwartz et al, 2016)
Inputs: Heterotrimeric G-protein Gi (inactive) [plasma membrane] + ESRs:STRN:ESTG [cytosol]
Outputs: ESTG:ESRs:STRN:heterotrimeric G(i) protein [plasma membrane]
Where:
  Heterotrimeric G-protein Gi (inactive) = complex of G-protein alpha (i):GDP, G-protein beta-gamma complex
  G-protein alpha (i):GDP = complex of GDP, G alpha (i)
  G alpha (i) = any of GNAI3, GNAI1, GNAI2, GNAT3
  G-protein beta-gamma complex = complex of G-protein gamma subunit, GNB
  G-protein gamma subunit = any of GNG2, GNG3, GNG4, GNG5, GNG7, GNG8, GNGT2, GNG10, GNG11, GNG12, GNG13, GNGT1
  GNB = any of GNB1, GNB2, GNB3, GNB4, GNB5
  ESTG:ESRs:STRN:heterotrimeric G(i) protein = complex of Heterotrimeric G-protein Gi (inactive), ESRs:STRN:ESTG
Evidence (PubMed): 27288742, 25587652, 11689445, 11369763
Next: step 10

(10) G-proteins dissociate from plasma-membrane estrogen receptors
Estrogen-stimulation promotes dissociation of the G protein subunits and stimulates downstream signaling through SRC and PI3K (Castoria et al, 2001; Castoria et al, 2012; Wyckoff et al, 2001).
Inputs: ESTG:ESRs:STRN:heterotrimeric G(i) protein [plasma membrane]
Outputs: G-protein alpha (i):GDP [plasma membrane] + G-protein beta-gamma complex [plasma membrane] + ESRs:STRN:ESTG [cytosol]
Evidence (PubMed): 11689445, 11369763, 22266855
Next: step 11

(11) Membrane estrogen receptors bind SRC
Rapid signaling downstream of estrogen stimulation activates signaling through MAP kinase and PI3K/AKT signaling pathways, as well as initiating cross-talk with NF kappa beta and receptor tyrosine kinase pathways (reviewed in Hammes et al, 2007; Handa et al, 2012; Lange et al, 2017; Losel et al, 2003). Signaling through AKT regulates cell cycle progression through CREB-mediated upregulation of cyclin D1 and depends on recruitment of SRC and the p85 regulatory subunit of PI3K (Castoria et al, 2001; Marino et al, 2002; Marino et al, 2003; Castoria et al, 2012; reviewed in Castoria et al, 2010). Estrogen-stimulated nitric oxide (NO) release from endothelial cells likewise depends on the recruitment of SRC to the estrogen receptors at the plasma membrane (Haynes et al, 2003).
Once recruited, SRC is activated by autophosphorylation at tyrosine 419, which in turn is required for the recruitment and activation of PI3K and AKT, and ultimately for the activation of endothelial nitric oxide synthase (eNOS) and promotion of AKT-dependent cellular proliferation (Haynes et al, 2000; Simoncini et al, 2000; Haynes et al, 2003; Li et al, 2007; reviewed in Kim and Bender, 2005; Hammes and Levin, 2011; Le Romancer et al, 2011: Castoria et al, 2010). Formation of an eNOS signaling complex also depends on interaction between the estrogen receptor and heterotrimeric G-proteins (Wyckoff et al, 2001; reviewed in Schwartz, 2016).
Inputs: MyrG-SRC [plasma membrane] + ESRs:STRN:ESTG [cytosol]
Outputs: ESRs:STRN:ESTG:MyrG-SRC [plasma membrane]
Activators (+): G-protein beta-gamma complex [plasma membrane] | G-protein alpha (i):GDP [plasma membrane]
Where:
  MyrG-SRC: with N-myristoylglycine at 2
  ESRs:STRN:ESTG:MyrG-SRC = complex of MyrG-SRC, ESRs:STRN:ESTG
Evidence (PubMed): 12388769, 22028449, 11689445, 21680538, 11369763, 11029009, 17916740, 17921256, 22266855, 12511868, 15956360, 27288742, 19879889, 21851428, 11029403, 17037979, 12808053, 12431978
Next: step 12

(12) ESR-associated SRC autophosphorylates
Estrogen treatment stimulates autophosphorylation of SRC at tyrosine 419 (Haynes et al, 2003). SRC catalytic activity is required for signaling to PI3K, AKT and eNOS, as both a kinase dead version of SRC and treatment of cells with a SRC inhibitor abrogate phosphorylation of these downstream targets. SRC interacts with the p85 regulatory subunit of PI3K and in this way promotes assembly of an estrogen-responsive signaling complex in the caveolae (Simoncini et al, 2000; Hayes et al, 2003; Castoria et al, 2001; Castoria et al, 2012; Le Romancer et al, 2008).
Inputs: ESRs:STRN:ESTG:MyrG-SRC [plasma membrane] + ATP [cytosol]
Outputs: ESRs:STRN:ESTG:MyrG-pY419-SRC [plasma membrane] + ADP [cytosol]
Catalyst: ESRs:STRN:ESTG:MyrG-SRC [plasma membrane], protein tyrosine kinase activity (active unit: MyrG-SRC) (EC 2.7.10.2)
Where:
  ESRs:STRN:ESTG:MyrG-pY419-SRC = complex of MyrG-p-Y419-SRC, ESRs:STRN:ESTG
  MyrG-p-Y419-SRC: with N-myristoylglycine at 2, O4'-phospho-L-tyrosine at 419
Evidence (PubMed): 11689445, 11029009, 18657504, 22266855, 12431978
Next: step 13

(13) PI3K binds membrane-associated estrogen receptors
PI3K is recruited to the estrogen receptors at the plasma membrane by virtue of an estrogen-dependent interaction of the p85 regulatory subunit with the estrogen receptor. Estrogen stimulation increases PI3K activity in a manner that also depends on SRC and SRC kinase activity, and results in increased PIP3 production and activation of AKT signaling (Simoncini et al, 2000; Castoria et al, 2001; Castoria et al, 2012; Le Romancer et al, 2008). Activation of AKT signaling downstream of estrogen stimulation drives cellular proliferation through the upregulation of the G1/S cyclin CCND1 (Castoria et al, 2001; Castoria et al, 2004; reviewed in Castoria et al, 2010), and E2 is also required for recruitment of focal adhesion kinase (FAK, also known as PTK2) (Le Romancer et al, 2008). AKT activation additionally stimulates phosphorylation of eNOS at residue 1117, promoting NO release in endothelial cells (Simoncini et al, 2000; Haynes et al, 2000; Hisamoto et al, 2001; Li et al, 2003; Haynes et al, 2003; reviewed in Levin, 2011).
Inputs: ESRs:STRN:ESTG:MyrG-pY419-SRC [plasma membrane] + PI3K alpha [cytosol]
Outputs: ESRs:STRN:ESTG:MyrG-pY419 SRC:PI3K alpha [plasma membrane]
Where:
  PI3K alpha = complex of PIK3CA, PI3K-regulatory subunits
  PI3K-regulatory subunits = any of PIK3R1, PIK3R2, PIK3R3
  ESRs:STRN:ESTG:MyrG-pY419 SRC:PI3K alpha = complex of ESRs:STRN:ESTG:MyrG-pY419-SRC, PI3K alpha
Evidence (PubMed): 11044445, 25587652, 11689445, 11029403, 20861220, 11029009, 18657504, 22266855, 12431978, 15314172, 12682286
Next: step 14

(14) PTK2 is recruited to methylated ESR1
PTK2 (also known as FAK) is co-immunoprecipitated with methylated ESR1 and PI3K after stimulation with estrogen. This interaction depends on ESR1 methylation and on SRC activity, as it is abrogated in the presence of SRC inhibitors or upon PRMT1 depletion (Le Romancer et al, 2008). Phosphorylation of PTK2 appears to be dynamic, as it is lost within 15 minutes of estrogen stimulation, promoting disassembly of the complex. Interaction with PTK2 may contribute to estrogen-stimulated cell motility.
Inputs: pY-PTK2 [cytosol] + Me260-ESR1:STRN:ESTG:MyrG-pY419 SRC:PI3K alpha [plasma membrane]
Outputs: Me260-ESR1:STRN:ESTG: MyrG-pY419 SRC:PI3Kalpha:pY-PTK2 [plasma membrane]
Where:
  pY-PTK2: with O4'-phospho-L-tyrosine
  Me260-ESR1:STRN:ESTG:MyrG-pY419 SRC:PI3K alpha = complex of ESTG:Me260-ESR1 dimer, 2 STRN, PI3K alpha, MyrG-p-Y419-SRC
  ESTG:Me260-ESR1 dimer = complex of 2 Me260-ESR1, 2 ESTG
  Me260-ESR1: with omega-N-methyl-L-arginine at 260
  Me260-ESR1:STRN:ESTG: MyrG-pY419 SRC:PI3Kalpha:pY-PTK2 = complex of pY-PTK2, Me260-ESR1:STRN:ESTG:MyrG-pY419 SRC:PI3K alpha
Evidence (PubMed): 18657504

(15) PTK2 binds activated EGFR
PTK2 (also known as FAK, focal adhesion kinase) binds to the activated EGFR receptor as assessed by affinity chromatography and co-immunoprecipitation (Sieg et al, 2000; Thelemann et al, 2005; Liu et al, 2010). Stimulation of the EGFR pathway increases PTK2 phosphorylation at Y397, and FAK phosphorylation contributes to cell migration and tumorigenicity (Tamura et al, 1998; Gu et al, 1999; Sieg et al, 2000; Liu et al, 2010; reviewed in Zhu et al, 2018). PTK2-stimulated cell motility depends on integrins and is transduced through phosphorylated MAPK3 and MAPK1 (also known as ERK1 and ERK2) (Sieg et al, 2000; Thelemann et al, 2000; Liu et al, 2005).
Inputs: PTK2 [cytosol] + EGF-like ligands:p-6Y EGFR dimer [plasma membrane]
Outputs: EGF-like ligands:p-6Y EGFR:PTK2 [plasma membrane]
Where:
  EGF-like ligands:p-6Y EGFR dimer = complex of 2 EGF-like ligands, 2 p-6Y-EGFR
  EGF-like ligands = any of EGF, TGFA(40-89), AREG(101-187), EPGN(23-154), BTC(32-111), EREG(63-108), HBEGF(63-148)
  p-6Y-EGFR: with O4'-phospho-L-tyrosine at 1016, O4'-phospho-L-tyrosine at 1069, O4'-phospho-L-tyrosine at 1092, O4'-phospho-L-tyrosine at 1110, O4'-phospho-L-tyrosine at 1172, O4'-phospho-L-tyrosine at 1197
  EGF-like ligands:p-6Y EGFR:PTK2 = complex of PTK2, EGF-like ligands:p-6Y EGFR dimer
Evidence (PubMed): 9616126, 15657067, 10806474, 10427092, 20650261, 29738483
Follows, from another pathway: EGFR autophosphorylation (in Signaling by EGFR)
Next: step 16

(16) PTK2 autophosphorylates downstream of EGFR
Stimulation of cells with either E2 (beta-estradiol), tamoxifen or G1 (a GPER1 agonist) enhances EGFR-dependent FAK autophosphorylation at Y397 (Sieg et al, 2000; Liu et al, 2010; Tsai et al, 2013). Signaling occurs through both GPER1 and ER alpha (ESR1) and induces cell proliferation and migration through the EGFR-PI3K-ERK pathway (Liu et al, 2010; Tsai et al, 2013; reviewed in Zhu et al, 2018). FAK autophosphorylation is also required for FOS (c-fos) induction downstream of E2 (Liu et al, 2010; Tsai et al, 2013; Maggiolini et al, 2004; Vivacqua et al, 2006a,b).
Inputs: EGF-like ligands:p-6Y EGFR:PTK2 [plasma membrane] + ATP [cytosol]
Outputs: ADP [cytosol] + EGF-like ligands:p-6Y EGFR dimer:p-Y397 PTK2 [plasma membrane]
Catalyst: EGF-like ligands:p-6Y EGFR:PTK2 [plasma membrane], protein tyrosine kinase activity (active unit: PTK2) (EC 2.7.10.2)
Where:
  EGF-like ligands:p-6Y EGFR dimer:p-Y397 PTK2 = complex of p-Y397-PTK2, EGF-like ligands:p-6Y EGFR dimer
  p-Y397-PTK2: with O4'-phospho-L-tyrosine at 397
Evidence (PubMed): 16239258, 24039841, 10806474, 16835357, 20650261, 29738483, 15090535

(17) SPHK1 phosphorylates sphingosine in response to E2 stimulation
Estrogen stimulation of breast cancer cells promotes ESR1- dependent activation of sphingosine kinase 1 (SPHK1) (Sukocheva et al, 2003; Sukhocheva et al, 2006). SPHK1 catalyzes the formation of sphingosine-1-phosphate (S1P) , a ligand for the GPCR S1PR3 receptor, also known as EDG3 (Hla et al, 2001; Spiegel and Milstein, 2003; Sukocheva et al, 2006). S1P-bound S1PR3 stimulates EGFR transactivation downstream of estradiol stimulation through the MMP-dependent release of HBEGF from the plasma membrane, leading to EGFR and MAPK phosphorylation (Kim et al, 2000; Tanimoto et al, 2004; Filardo et al, 2000; Razandi et al, 2003; Sukocheva et al, 2003; Sukocheva et al, 2006; reviewed in Prossnitz and Barton, 2014).
Inputs: SPG
Outputs: S1P
Takes place in: plasma membrane
Catalyst: SPHK1 [cytosol], sphingosine kinase activity (EC 2.7.1.91)
Activators (+): ESTG:Me260-ESR1 dimer [cytosol]
Where:
  SPG = sphingoid base(1+)
  S1P = sphingosine 1-phosphate(1-)
Evidence (PubMed): 16636149, 11043579, 12881510, 15044318, 24530924, 12588983, 11185956
Follows, from another pathway: ESTG-stimulated dissociation of GPER:heterotrimeric G-protein (s) complex (in GPER1 signaling)
Next: step 18

(18) S1P binds S1PR3 in response to E2 stimulation
S1P binds to its GPCR receptor S1PR3 downstream of E2 stimulation and GPER1 (Sukocheva et al, 2003; Sukocheva et al, 2006). S1P-bound S1PR3 promotes transactivation of the EGFR signaling pathway through the MMP-dependent liberation of HBEGF from the plasma membrane, leading to EGFR and MAPK phosphorylation (Sukocheva et al, 2003; Sukocheva et al, 2006; Kim et al, 2000; Tanimoto et al, 2004; Filardo et al, 2000; Razandi et al, 2003).
Inputs: S1P + S1PR3
Outputs: S1P:S1PR3
Takes place in: plasma membrane
Where:
  S1P:S1PR3 = complex of S1P, S1PR3
Evidence (PubMed): 16636149, 11043579, 12881510, 15044318, 12588983, 11185956

(19) Estrogen receptor binds IGF1R and SHC1 in response to estrogen
Estrogen stimulates phosphorylation of the insulin-like growth factor 1 receptor (IGF1R) in a manner that depends on ESR1 but is independent of stimulation by the cognate IGF1 ligand (Richards et al, 1996; Richards et al, 1998; Kleinman et al, 1995; Lee et al, 1999; Kahlert et al, 2000; Song et al, 2002; Song et al, 2004). Estrogen-dependent phosphorylation of IGF1R depends on a physical interaction between the estrogen-bound estrogen receptor and IGF1R and may be promoted by SHC1 and SRC, although the molecular details are not established (Song et al, 2004). In one model, interaction of liganded ESR1 with SHC promotes the activation of SRC and active SRC then phosphorylates IGF1R at tyrosine residues required for SHC interaction. In this way, both SHC and liganded-ESR1 would be brought to IGF1R in a SRC-dependent manner. Consistent with this, SHC has been shown to activate SRC; however, this model has not been rigorously validated (Sato et al, 2002; Song et al, 2004). E2-stimulated IGF1R pathway activation also depends on activation of the MAPK pathway, as IGF1R phosphorylation is abrogated upon treatment of cells with MAPKK inhibitors (Kahlert et al, 2000; Song et al, 2004).
In addition to MAPK pathway activation, E2-dependent IGF1R activation promotes signaling through the EGFR pathway in a manner that depends on MMP2 and MMP9, suggesting that the cross-talk is mediated at the level of liberation of HBEGF from the plasma membrane (Song et al, 2004; Song et al, 2007, Santen et al, 2009). The details of this connection also remain to be fleshed out.
Inputs: ESTG:Me260-ESR1 dimer [cytosol] + SHC1 [cytosol] + p-Y1161,1165,1166-IGF1R [plasma membrane]
Outputs: ESTG:ESR1:p-3Y-IGF1R:SHC1 [plasma membrane]
Where:
  SHC1 = any of SHC1-1, SHC1-3, SHC1-2
  p-Y1161,1165,1166-IGF1R = complex of 2 p-Y1161,Y1165,Y1166-IGF1R(741-1367), 2 IGF1R(31-736)
  p-Y1161,Y1165,Y1166-IGF1R(741-1367): with O4'-phospho-L-tyrosine at 1161, O4'-phospho-L-tyrosine at 1165, O4'-phospho-L-tyrosine at 1166
  ESTG:ESR1:p-3Y-IGF1R:SHC1 = complex of ESTG:Me260-ESR1 dimer, SHC1, p-Y1161,1165,1166-IGF1R
Evidence (PubMed): 10319328, 7750475, 12048194, 17525128, 14764897, 9565625, 19138696, 10749889, 8876252, 11773443
Next: step 20

(20) MMPs cleave HB-EGF
Estrogen-stimulation of ESR1 activates downstream signaling pathways that results in the release of HB-EGF in an IGF- MMP- and EGFR-dependent manner (Razandi et al, 2003; Song et al, 2004; Song et al, 2007; Santen et al, 2009). Based on studies in other systems, candidate MMPs for the cleavage of HB-EGF include MMP2, MMP3, MMP7 and MMP9 (Suzuki et al, 1997; Yu et al, 2002; Razandi et al, 2003). Although direct cleavage of HB-EGF by MMPs downstream of estrogen signaling has not been demonstrated, estrogen-stimulated signaling through EGFR is abrogated after treatment of cells with an HB-EGF neutralizing antibody (Razandi et al, 2003; Song et al, 2007).
Inputs: HBEGF(20-208) [plasma membrane]
Outputs: HBEGF(63-148) [extracellular region] + HB-EGF(161-208) (HBEGF) [plasma membrane]
Catalyst: MMP2,3,7,9 [extracellular region], metalloendopeptidase activity (EC 3.4.24.-)
Activators (+): ESTG:ESR1:p-3Y-IGF1R:SHC1 [plasma membrane] | S1P:S1PR3 [plasma membrane]
Where:
  MMP2,3,7,9 = any of MMP2(110-660), MMP3(100-477), MMP7(95-267), MMP9(107-707)
Evidence (PubMed): 9395517, 11825873, 17525128, 14764897, 19138696, 12421825

(21) NO biosynthesis
Nitric oxide (NO) is produced from L-arginine by the family of nitric oxide synthases (NOS) enzymes, forming the free radical NO and citrulline as byproduct (Janssens et al. 1992). The cofactor tetrahydrobiopterin (BH4) is an essential requirement for the delivery of an electron to the intermediate in the catalytic cycle of NOS.
Inputs: 3 NADPH + 2 L-Arg + O2 + H+
Outputs: 2 NO + 2 L-Citrulline + 4 H2O + 3 NADP+
Takes place in: cytosol
Catalyst: p-S1177-eNOS:CaM:HSP90:p-AKT1:BH4 [plasma membrane], nitric-oxide synthase activity (active unit: 2xPalmC-MyrG-p-S1177-NOS3) (EC 1.14.13.39)
Inhibitors (-): ADMA
Where:
  L-Arg = L-argininium(1+)
  NO = nitric oxide
  L-Citrulline = L-citrulline zwitterion
  p-S1177-eNOS:CaM:HSP90:p-AKT1:BH4 = complex of BH4, p-S1177-eNOS:CaM:HSP90:p-AKT1
  BH4 = sapropterin
  p-S1177-eNOS:CaM:HSP90:p-AKT1 = complex of p-T308,S473-AKT1, HSP90AA1(2-732), CALM1:4xCa2+, p-S1177-eNOS dimer
  p-T308,S473-AKT1: with O-phospho-L-threonine at 308, O-phospho-L-serine at 473
  CALM1:4xCa2+ = complex of 4 Ca2+, CALM1
  p-S1177-eNOS dimer = complex of 2 ferroheme, 2 FAD(3-), 2 2xPalmC-MyrG-p-S1177-NOS3, 2 FMN, 2 BH4, Zn2+
  ferroheme = ferroheme b(2-)
  2xPalmC-MyrG-p-S1177-NOS3: with O-phospho-L-serine at 1177, S-palmitoyl-L-cysteine at 15, S-palmitoyl-L-cysteine at 26, N-myristoylglycine at 2
  ADMA = N(omega),N(omega)-dimethyl-L-argininium(1+)
Evidence (PubMed): 15467163, 7526779, 1378832, 8782602, 9173876
Follows, from another pathway: The cofactor BH4 is required for electron transfer in the eNOS catalytic cycle (in eNOS activation)
Leads on, in another pathway, to: nitric oxide + superoxide => peroxynitrite (in eNOS activation)

Genes (sub-pathways included) (74): AKT1, AKT2, AKT3, AREG, BCL2, BTC, CALM1, CAV1, CAV2, CCND1, CDKN1B, CREB1, EGF, EGFR, ELK1, EPGN, EREG, ESR1, ESR2, FOS, FOXO3, GNAI1, GNAI2, GNAI3, GNAT3, GNB1, GNB2, GNB3, GNB4, GNB5, GNG10, GNG11, GNG12, GNG13, GNG2, GNG3, GNG4, GNG5, GNG7, GNG8, GNGT1, GNGT2, HBEGF, HRAS, HSP90AA1, IGF1R, KRAS, MAPK1, MAPK3, MMP2, MMP3, MMP7, MMP9, NOS3, NRAS, PDPK1, PIK3CA, PIK3R1, PIK3R2, PIK3R3, PRKCZ, PRMT1, PTK2, S1PR3, SHC1, SPHK1, SRC, SRF, STRN, TGFA, UHMK1, XPO1, ZDHHC21, ZDHHC7